Organism: Dictyoglomus turgidum (strain DSM 6724 / Z-1310)

Member: Elongation factor P, gene efp (Dtur_1037), UniProt B8E240
  Location: Cytoplasm
  Function: Involved in peptide bond synthesis. Stimulates efficient translation and peptide-bond synthesis on native or reconstituted 70S ribosomes in vitro. Probably functions indirectly by altering the affinity of the ribosome for aminoacyl-tRNA, thus increasing their reactivity as acceptors for peptidyl transferase.
  Evidence for the pathway: by sequence model

Pathway: polypeptide chain elongation (protein biosynthesis) in Dictyoglomus turgidum (strain DSM 6724 / Z-1310).
